mitochondrial amidoxime-reducing component
KEGG ortholog K27318
Symbol: MTARC
EC: 1.7.-.-

[Functional classification]
  KEGG Orthology (KO) > Brite Hierarchies > Protein families: genetic information processing > Mitochondrial biogenesis
  Mitochondrial biogenesis > Mitochondrial protein import machinery > Outer membrane > Other outer membrane factor

[Genes in model organisms]
  Homo sapiens (human): MTARC2, MTARC1
  Mus musculus (house mouse): Mtarc1, Mtarc2
  Drosophila melanogaster (fruit fly): Marc
  Caenorhabditis elegans (nematode): F22B8.7, F53E10.1, F56A11.5
  Arabidopsis thaliana (thale cress): AT1G30910, AT5G44720
  Rattus norvegicus (rat): Mtarc2, Mtarc1
  Danio rerio (zebrafish): marc1
  Oryza sativa japonica (Japanese rice): 4347853

[References]
  Gruenewald S et al. The fourth molybdenum containing enzyme mARC: cloning and involvement in the activation of N-hydroxylated prodrugs. J Med Chem 51:8173-7 (2008) doi:10.1021/jm8010417
  Kotthaus J et al. Reduction of N(omega)-hydroxy-L-arginine by the mitochondrial amidoxime reducing component (mARC). Biochem J 433:383-91 (2011) doi:10.1042/BJ20100960
  Klein JM et al. The mitochondrial amidoxime-reducing component (mARC1) is a novel signal-anchored protein of the outer mitochondrial membrane. J Biol Chem 287:42795-803 (2012) doi:10.1074/jbc.M112.419424
